Rotavirus non-structural protein 5
KEGG ortholog K27147
Symbol: NSP5

Pathways:
Virion - Rotavirus (map03271)
